Pathway: S-adenosylmethioninamine biosynthesis
Organism: Prochlorococcus marinus (strain MIT 9313)

Class: Amine and polyamine biosynthesis

Sub-pathway: S-adenosylmethioninamine from S-adenosyl-L-methionine
Step 1 of 1: S-adenosylmethionine decarboxylase proenzyme, gene speH (PMT_1716), UniProt Q7V558, EC 4.1.1.50
  S-adenosyl-L-methionine + H(+) = S-adenosyl 3-(methylsulfanyl)propylamine + CO2 [RHEA:15981]
  Cofactors: pyruvate
  Function: Catalyzes the decarboxylation of S-adenosylmethionine to S-adenosylmethioninamine (dcAdoMet), the propylamine donor required for the synthesis of the polyamines spermine and spermidine from the diamine putrescine.
  Evidence for the pathway: by sequence model
